Zic3 (zinc finger protein of the cerebellum 3)
Mus musculus, TRRUST v2

Content: regulatory links found by sentence-based text mining and checked by hand

Activated targets (1):
- Nanog (Nanog homeobox): PMID 20872845, 23421367
